mannitol 2-dehydrogenase (NADP(+))
Rhea reaction RHEA:16765

Enzyme classification: EC 1.1.1.138, mannitol 2-dehydrogenase (NADP(+))
Equation: D-mannitol + NADP(+) = D-fructose + NADPH + H(+)
Left side:
- D-mannitol: CHEBI:16899; formula C6H14O6, charge 0; SMILES OC[C@@H](O)[C@@H](O)[C@H](O)[C@H](O)CO
- NADP(+) [NADP(3−)]: CHEBI:58349; formula C21H25N7O17P3, charge -3; SMILES NC(=O)c1ccc[n+]([C@@H]2O[C@H](COP(=O)([O-])OP(=O)([O-])OC[C@H]3O[C@@H](n4cnc5c(N)ncnc54)[C@H](OP(=O)([O-])[O-])[C@@H]3O)[C@@H](O)[C@H]2O)c1
Right side:
- D-fructose [D-fructofuranose]: CHEBI:37721; formula C6H12O6, charge 0; SMILES OC[C@H]1OC(O)(CO)[C@@H](O)[C@@H]1O
- NADPH [NADPH(4−)]: CHEBI:57783; formula C21H26N7O17P3, charge -4; SMILES NC(=O)C1=CN([C@@H]2O[C@H](COP(=O)([O-])OP(=O)([O-])OC[C@H]3O[C@@H](n4cnc5c(N)ncnc54)[C@H](OP(=O)([O-])[O-])[C@@H]3O)[C@@H](O)[C@H]2O)C=CC1
- H(+) [hydron]: CHEBI:15378; formula H, charge 1; SMILES [H+]
Reaction SMILES (left to right): OC[C@@H](O)[C@@H](O)[C@H](O)[C@H](O)CO.NC(=O)C1=CC=C[N+]([C@@H]2O[C@H](COP(=O)([O-])OP(=O)([O-])OC[C@H]3O[C@@H](N4C=NC5=C4N=CN=C5N)[C@H](OP(=O)([O-])[O-])[C@@H]3O)[C@@H](O)[C@H]2O)=C1>>OC[C@H]1OC(O)(CO)[C@@H](O)[C@@H]1O.NC(=O)C1=CN([C@@H]2O[C@H](COP(=O)([O-])OP(=O)([O-])OC[C@H]3O[C@@H](N4C=NC5=C4N=CN=C5N)[C@H](OP(=O)([O-])[O-])[C@@H]3O)[C@@H](O)[C@H]2O)C=CC1.[H+]
Status: approved, chemically balanced.
Gene Ontology function: GO:0050085 mannitol 2-dehydrogenase (NADP+) activity
Cross-references: MetaCyc MANNITOL-2-DEHYDROGENASE-NADP%2b-RXN; KEGG R00870

Enzymes curated in Swiss-Prot (7 proteins, 7 organisms):
- Agaricus bisporus (White button mushroom): mtdH, NADP-dependent mannitol dehydrogenase (O93868; experimental; PMID:11335726)
- Alternaria alternata (Alternaria rot fungus) (Torula alternata): NADP-dependent mannitol dehydrogenase (P0C0Y4; experimental; PMID:17177674)
- Cladosporium herbarum (Davidiella tassiana): NADP-dependent mannitol dehydrogenase (P0C0Y5; physiological direction left-to-right and right-to-left; experimental; PMID:16608840)
- Trichoderma reesei (strain ATCC 56765 / BCRC 32924 / NRRL 11460 / VTT-D-86271 / Rut C-30) (Hypocrea jecorina): lxr1, NADP-dependent mannitol dehydrogenase (Q8NK50; experimental; PMID:19303876)
- Yarrowia lipolytica (strain CLIB 122 / E 150) (Yeast) (Candida lipolytica): YALI0B16192g, Probable NADP-dependent mannitol dehydrogenase (Q6CEE9; experimental; PMID:23608762)
- Aureobasidium melanogenum (Aureobasidium pullulans var. melanogenum): NADP-dependent mannitol dehydrogenase (A0A223HDI5; physiological direction left-to-right and right-to-left; curator inference; PMID:32003433)
- Uromyces fabae (Rust fungus): PIG8, Probable NADP-dependent mannitol dehydrogenase (O00058)

Literature: PMID:17177674, PMID:19303876, PMID:23608762, PMID:12902227, PMID:17317242
